Mercury
Anguilla anguilla, Comparative Toxicogenomics Database, MeSH D008628

Interactions in context:
- Mercury inhibits the reaction [AQP1 protein results in increased transport of Water] (PMID 19684221)
- Mercury inhibits the reaction [AQP10 protein results in increased transport of Water] (PMID 19684221)
- Mercury inhibits the reaction [AQP3 protein results in increased transport of Water] (PMID 19684221)
